Metabolic pathways of tamoxifen
Pharmacogenomics of Tamoxifen in a Nutshell—And Who Broke the Nutcracker?. Frankie Ann Holmes, et al. J Oncol Pract. 2005 Nov;1(4):155-159. PMC2794560, F1

Metabolic pathways of tamoxifen. The size of the arrow indicates the magnitude of the reaction. The most utilized pathway involves conversion of tamoxifen to N-desmethyltamoxifen by CYP3A. N-desmethylTAM is then converted to the most active antiestrogenic molecule, endoxifen, by CYP2D6. Adapted from Jin et al.

Possible Homo sapiens genes, matched automatically to the figure's text: TAM, CYP2C9, CYP2C19
